Lipoprotein biosynthesis (diacylglyceryl transfer) in Ehrlichia canis (strain Jake)

Class: Protein modification

Member: Phosphatidylglycerol--prolipoprotein diacylglyceryl transferase, gene lgt (Ecaj_0880), UniProt Q3YQU4, EC 2.5.1.145
  L-cysteinyl-[prolipoprotein] + a 1,2-diacyl-sn-glycero-3-phospho-(1'-sn-glycerol) = an S-1,2-diacyl-sn-glyceryl-L-cysteinyl-[prolipoprotein] + sn-glycerol 1-phosphate + H(+) [RHEA:56712]
  Location: Cell inner membrane; Multi-pass membrane protein
  Evidence for the pathway: by sequence model
